Organism: Homo sapiens
Source: UniProt family, family

Members (2):
- FBL, FBLL1

Category: Methyltransferase superfamily, Fibrillarin